MNXR120930: reaction in the MetaNetX namespace

Reaction: 5'-deoxyadenosine + 12-ethyl-71-hydroxy-8-isobutylbacteriochlorophyllide c + H(+) + L-methionine = S-adenosyl-L-methionine + 12-ethyl-8-isobutylbacteriochlorophyllide c + H2O
Mass and charge balanced.
Compounds:
- 5'-deoxyadenosine (MNXM1103313; chebi:17319), C10H13N5O3, charge 0, SMILES C[C@H]1O[C@@H](N2C=NC3=C2N=CN=C3N)[C@H](O)[C@@H]1O
- 12-ethyl-71-hydroxy-8-isobutylbacteriochlorophyllide c (MNXM163640; metacycM:CPD-18876), C37H40MgN4O5, charge -2, SMILES CCC1=C2C(=O)[CH-]C3=C2N2C1=CC1=N4C(=CC5=C(C(C)O)C(C)=C6C(C)=C7[C@@H](C)[C@H](CCC(=O)[O-])C3=N7~[Mg]2~4N56)C(CO)=C1CC(C)C
- H(+) (MNXM1; mnx:PROTON), H, charge 1, SMILES [H+]
- L-methionine (MNXM738804; chebi:57844), C5H11NO2S, charge 0, SMILES CSCC[C@H]([NH3+])C(=O)[O-]
- S-adenosyl-L-methionine (MNXM1363767; chebi:59789), C15H23N6O5S, charge 1, SMILES C[S+](CC[C@H]([NH3+])C(=O)[O-])C[C@H]1O[C@@H](N2C=NC3=C2N=CN=C3N)[C@H](O)[C@@H]1O
- 12-ethyl-8-isobutylbacteriochlorophyllide c (MNXM163642; metacycM:CPD-18862), C37H40MgN4O4, charge -2, SMILES CCC1=C2C(=O)[CH-]C3=C2N2C1=CC1=N4C(=CC5=C([C@@H](C)O)C(C)=C6C(C)=C7[C@@H](C)[C@H](CCC(=O)[O-])C3=N7~[Mg]2~4N56)C(C)=C1CC(C)C
- H2O (WATER; mnx:WATER), H2O, charge 0, SMILES [H]O[H]

The same reaction in each source database:
- MetaCyc RXN-17458: S-adenosyl-L-methionine + 12-ethyl-8-isobutylbacteriochlorophyllide c + H2O => 12-ethyl-71-hydroxy-8-isobutylbacteriochlorophyllide c + 5'-deoxyadenosine + L-methionine + H+
